PST2 (SGD:S000002439)
GO-CAM causal activity model. Organism: Saccharomyces cerevisiae S288C.

Annotated activities:
- PST2 has NAD(P)H dehydrogenase (quinone) activity [direct assay: PMID 28499769]
- PST2 (located in eisosome) acts causally upstream of or within positive regulation of ferroptosis [mutant phenotype: PMID 38096056]
Other statements:
- PST2 (located in cytoplasm) [high throughput direct assay: PMID 14562095]
- PST2 (located in mitochondrion) [high throughput direct assay: PMID 14576278]
- PST2 (located in plasma membrane) [high throughput direct assay: PMID 16622836]